Left side:
- L-isoleucine [L-isoleucine zwitterion]: CHEBI:58045; formula C6H13NO2, charge 0; SMILES CC[C@H](C)[C@H]([NH3+])C(=O)[O-]
- reduced [NADPH--hemoprotein reductase]: GENERIC:11964; reactive part FMNH2 (CHEBI:57618)
- O2 [dioxygen]: CHEBI:15379; formula O2, charge 0; SMILES O=O
Right side:
- N-hydroxy-L-isoleucine [N-hydroxy-L-isoleucinate]: CHEBI:61131; formula C6H12NO3, charge -1; SMILES CC[C@H](C)[C@H](NO)C(=O)[O-]
- oxidized [NADPH--hemoprotein reductase]: GENERIC:11965; reactive part FMN (CHEBI:58210)
- H2O [water]: CHEBI:15377; formula H2O, charge 0; SMILES O
- 2 x H(+) [hydron]: CHEBI:15378; formula H, charge 1; SMILES [H+]
Reaction SMILES (left to right): CC[C@H](C)[C@H]([NH3+])C(=O)[O-].CC1=C(C)C=C2C(=C1)NC1=C(NC(=O)NC1=O)N2C[C@H](O)[C@H](O)[C@H](O)COP(=O)([O-])[O-].O=O>>CC[C@H](C)[C@H](NO)C(=O)[O-].CC1=C(C)C=C2C(=C1)/N=C1/C(=O)[N-]C(=O)N=C1N2C[C@H](O)[C@H](O)[C@H](O)COP(=O)([O-])[O-].[H]O[H].[H+].[H+]
Status: approved, chemically balanced.

Enzymes curated in Swiss-Prot (4 proteins, 2 organisms):
- Lotus japonicus (Lotus corniculatus var. japonicus): CYP79D4, Isoleucine N-monooxygenase 2 (Q6J540; curator inference; PMID:15122013); CYP79D3, Isoleucine N-monooxygenase 1 (Q6J541; curator inference; PMID:15122013)
- Manihot esculenta (Cassava) (Jatropha manihot): CYP79D2, Valine N-monooxygenase 2 (Q9M7B7; curator inference; PMID:10636899); CYP79D1, Valine N-monooxygenase 1 (Q9M7B8; curator inference; PMID:10636899)

Literature: PMID:10636899, PMID:15122013

These participants make up RHEA:30479: L-isoleucine + reduced [NADPH--hemoprotein reductase] + O2 = N-hydroxy-L-isoleucine + oxidized [NADPH--hemoprotein reductase] + H2O + 2 H(+)
Cross-references: MetaCyc RXN-9636; KEGG R10027
Comment: RHEA:30479 part of RHEA:28602
